MNXR173998: NAD-dependent alpha-ketoaldehyde dehydrogenase

Reaction: NADH + 2-Oxo-carboxylates = 2-oxoaldehyde + NAD(+) + H2O
Not balanced or not checked.
Compounds:
- NADH (MNXM10; chebi:57945), C21H27N7O14P2, charge -2, SMILES NC(=O)C1=CN([C@@H]2O[C@H](COP(=O)([O-])OP(=O)([O-])OC[C@H]3O[C@@H](N4C=NC5=C4N=CN=C5N)[C@H](O)[C@@H]3O)[C@@H](O)[C@H]2O)C=CC1
- 2-Oxo-carboxylates (MNXM481104; seedM:cpd21904), C2O3*, charge -1, SMILES [*]C(=O)C(=O)[O-]
- 2-oxoaldehyde (MNXM2605; chebi:27659), C2HO2*, charge 0, SMILES [*]C(=O)C=O
- NAD(+) (MNXM8; chebi:57540), C21H26N7O14P2, charge -1, SMILES NC(=O)C1=CC=C[N+]([C@@H]2O[C@H](COP(=O)([O-])OP(=O)([O-])OC[C@H]3O[C@@H](N4C=NC5=C4N=CN=C5N)[C@H](O)[C@@H]3O)[C@@H](O)[C@H]2O)=C1
- H2O (WATER; mnx:WATER), H2O, charge 0, SMILES [H]O[H]
EC numbers: 1.2.1.23 (2-oxoaldehyde dehydrogenase (NAD(+)))

The same reaction in each source database:
- ModelSEED rxn17396 (NAD-dependent alpha-ketoaldehyde dehydrogenase; 2-OXOALDEHYDE-DEHYDROGENASE-NAD+-RXN.c; 2-ketoaldehyde dehydrogenase; 2-oxoaldehyde dehydrogenase (NAD); 2-oxoaldehyde dehydrogenase (NAD+); 2-oxoaldehyde:NAD+ 2-oxidoreductase; NAD-linked alpha-ketoaldehyde dehydrogenase; alpha-ketoaldehyde dehydrogenase; methylglyoxal dehydrogenase): H2O + NAD + 2-Oxoaldehyde = NADH + 2 H+ + 2-Oxo-carboxylates
